Drug: Chiniofon (INN)
KEGG drug D07438

Properties:
* Formula: C9H6INO4S. HCO3. Na
* Exact mass: 434.8886
* Mol weight: 435.13

Efficacy:
* Antiprotozoal

Classification:
* Anatomical Therapeutic Chemical (ATC) classification > P ANTIPARASITIC PRODUCTS, INSECTICIDES AND REPELLENTS > P01 ANTIPROTOZOALS > P01A AGENTS AGAINST AMOEBIASIS AND OTHER PROTOZOAL DISEASES > P01AX Other agents against amoebiasis and other protozoal diseases > P01AX01 Chiniofon
* Antimicrobials > Antiparasitics > Agents against Amebiasis and other antiprotozoals > Others

Comment:
* Quinoline derivative
* ATC code: P01AX01

Cross-references:
* CAS: 8002-90-2
* PubChem: 51091770
* LigandBox: D07438
